RHEA:52332: 2 N(omega)-hydroxy-L-arginine + reduced [flavodoxin] + 2 O2 = oxidized [flavodoxin] + 2 L-citrulline + 2 nitric oxide + 2 H2O + 3 H(+)

Participants:
- 2 x N(omega)-hydroxy-L-arginine [N5-[(hydroxyamino)(imino)methyl]-L-ornithinium(1+)]: CHEBI:60107; formula C6H15N4O3, charge 1; SMILES [NH2+]=C(NO)NCCC[C@H]([NH3+])C(=O)[O-]
- 2 x O2 [dioxygen]: CHEBI:15379; formula O2, charge 0; SMILES O=O
- reduced [flavodoxin]: GENERIC:10622; reactive part FMNH2 (CHEBI:57618)
- oxidized [flavodoxin]: GENERIC:10623; reactive part FMN (CHEBI:58210)
- 2 x L-citrulline [L-citrulline zwitterion]: CHEBI:57743; formula C6H13N3O3, charge 0; SMILES NC(=O)NCCC[C@H]([NH3+])C(=O)[O-]
- 2 x nitric oxide: CHEBI:16480; formula NO, charge 0; SMILES [N]=O
- 2 x H2O [water]: CHEBI:15377; formula H2O, charge 0; SMILES O
- 3 x H(+) [hydron]: CHEBI:15378; formula H, charge 1; SMILES [H+]
Reaction SMILES (left to right): [NH2+]=C(NO)NCCC[C@H]([NH3+])C(=O)[O-].[NH2+]=C(NO)NCCC[C@H]([NH3+])C(=O)[O-].CC1=C(C)C=C2C(=C1)NC1=C(NC(=O)NC1=O)N2C[C@H](O)[C@H](O)[C@H](O)COP(=O)([O-])[O-].O=O.O=O>>CC1=C(C)C=C2C(=C1)/N=C1/C(=O)[N-]C(=O)N=C1N2C[C@H](O)[C@H](O)[C@H](O)COP(=O)([O-])[O-].NC(=O)NCCC[C@H]([NH3+])C(=O)[O-].NC(=O)NCCC[C@H]([NH3+])C(=O)[O-].[N]=O.[N]=O.[H]O[H].[H]O[H].[H+].[H+].[H+]
Status: approved, chemically balanced.
Cross-references: MetaCyc RXN-13567; KEGG R11713
Comment: RHEA:52332 part of RHEA:52324

Literature: PMID:19805284, PMID:18316370, PMID:12220171, PMID:17127770, PMID:11856757, PMID:25194416
